Schematic diagram proposing the mechanism of cGMP (generated by sGC) mediated neurite extension via inhibition of the Rho signaling pathway in MGE neurons
Soluble Guanylate Cyclase Generation of cGMP Regulates Migration of MGE Neurons. Shyamali Mandal, et al. J Neurosci. 2013 Oct 23;33(43):16897-16914. PMC3866415, F14

Candidate Homo sapiens genes, from OCR of the figure and alias matching: RAC1, MLC1, ROCK1, RAC2, NT5C2, C3, RHOG, RAC3, PRKG1, SGCB, RHOD, ROCK2
